The biosynthetic pathway leading to clavulanic acid and the 5S clavams
Five Additional Genes Are Involved in Clavulanic Acid Biosynthesis in Streptomyces clavuligerus. S. E. Jensen, et al. Antimicrob Agents Chemother. 2004 Jan;48(1):192-202. PMC310172, F1
